Organism: Homo sapiens

Ligands in cell-cell communication lists:
1. CD80 (T-lymphocyte activation antigen CD80): listed by Baccin 2019 (via LIANA), CellChatDB (via LIANA), CellChatDB v2, Cellinker (via LIANA), ConnectomeDB2025, NicheNet v1, NicheNet v2, connectomeDB2020; CD80 signalling; cell-cell contact; plasma membrane ligand; inferred from the human pair; PMID 17629517, 18585785, 24819296, 37036990
2. EPHA3 (Ephrin type-A receptor 3): listed by Cellinker (via LIANA)
3. HLA-DRA (HLA class II histocompatibility antigen, DR alpha chain): listed by NicheNet v1; predicted
4. PDCD1 (Programmed cell death protein 1): listed by ConnectomeDB2025; most lists have ligand and receptor the other way round; PMID 37389416

Receptor: CD274
Protein name: Programmed cell death 1 ligand 1